Curated chemical-gene interactions, Comparative Toxicogenomics Database
Organism: organism not stated

The compound affects the folding of protein:
- PRNP (PMID 21619885)

Interactions in context:
- Copper affects the reaction [the compound affects the folding of PRNP protein] (PMID 21619885)

Compound: Urea (MeSH D014508)
